Left side:
- UDP-2-acetamido-2,6-dideoxy-beta-L-arabino-hex-4-ulose [UDP-2-acetamido-2,6-dideoxy-β-L-arabino-hex-4-ulose(2−)]: CHEBI:60101; formula C17H23N3O16P2, charge -2; SMILES CC(=O)N[C@H]1[C@@H](OP(=O)([O-])OP(=O)([O-])OC[C@H]2O[C@@H](n3ccc(=O)[nH]c3=O)[C@H](O)[C@@H]2O)O[C@@H](C)C(=O)[C@@H]1O
Right side:
- UDP-2-acetamido-2,6-dideoxy-beta-L-lyxo-hex-4-ulose [UDP-2-acetamido-2,6-dideoxy-β-L-lyxo-hex-4-ulose(2−)]: CHEBI:62377; formula C17H23N3O16P2, charge -2; SMILES CC(=O)N[C@H]1[C@@H](OP(=O)([O-])OP(=O)([O-])OC[C@H]2O[C@@H](n3ccc(=O)[nH]c3=O)[C@H](O)[C@@H]2O)O[C@@H](C)C(=O)[C@H]1O
Reaction SMILES (left to right): CC(=O)N[C@H]1[C@@H](OP(=O)([O-])OP(=O)([O-])OC[C@H]2O[C@@H](N3C=CC(=O)NC3=O)[C@H](O)[C@@H]2O)O[C@@H](C)C(=O)[C@@H]1O>>CC(=O)N[C@H]1[C@@H](OP(=O)([O-])OP(=O)([O-])OC[C@H]2O[C@@H](N3C=CC(=O)NC3=O)[C@H](O)[C@@H]2O)O[C@@H](C)C(=O)[C@H]1O
Status: approved, chemically balanced.

Enzymes curated in Swiss-Prot (1 proteins, 1 organisms):
- Pseudomonas aeruginosa: wbjC, UDP-2-acetamido-2,6-beta-L-arabino-hexul-4-ose reductase (Q9XC60; physiological direction left-to-right; curator inference; PMID:15778500)

Literature: PMID:15778500

These participants make up RHEA:30831: UDP-2-acetamido-2,6-dideoxy-beta-L-arabino-hex-4-ulose = UDP-2-acetamido-2,6-dideoxy-beta-L-lyxo-hex-4-ulose
